Peroxiredoxin
Organism: Homo sapiens
Source: UniProt family, family

Members (6):
PRDX1, PRDX2, PRDX3, PRDX4, PRDX5, PRDX6